An enzyme

[Reaction]
* 2 ATP + S-adenosyl-L-methionine + anthranilate + L-phenylalanine = cyclopeptine + 2 AMP + 2 diphosphate + S-adenosyl-L-homocysteine

[Reactions in KEGG]
* 2 ATP + S-Adenosyl-L-methionine + Anthranilate + L-Phenylalanine <=> Cyclopeptine + 2 AMP + 2 Diphosphate + S-Adenosyl-L-homocysteine (R10495)

[Substrates]
* ATP; S-adenosyl-L-methionine; anthranilate; L-phenylalanine

[Products]
* cyclopeptine; AMP; diphosphate; S-adenosyl-L-homocysteine

This enzyme is cyclopeptine synthase.
EC 6.3.2.40
Class: Ligases > Forming carbon-nitrogen bonds > Acid-D-amino-acid ligases (peptide synthases)
Systematic name: S-adenosyl-L-methionine:anthranilate:L-phenylalanine ligase (cyclopeptine-forming)

[Comment]
* Cyclopeptine synthase is the key enzyme of benzodiazepine alkaloid biosynthesis in several fungi species. The enzyme is a non-ribosomal peptide synthase. It is also active with O-methyl-L-tyrosine forming 4'-methoxycyclopeptine.

[Orthologs]
* cyclopeptine synthase (ASQK, K23627)

[History]
* EC 6.3.2.40 created 2013

[References]
* Lerbs W and Luckner M. Cyclopeptine synthetase activity in surface cultures of Penicillium cyclopium. J Basic Microbiol 25:387-91 (1985) PMID:2995633
* Gerlach M Schwelle N et al. Enzymatic synthesis of cyclopeptine intermediates in Penicillium cyclopium. Phytochemistry 24:1935-1939 (1985)
* Ishikawa N et al. Non-heme dioxygenase catalyzes atypical oxidations of 6,7-bicyclic systems to form the 6,6-quinolone core of viridicatin-type fungal alkaloids. Angew Chem Int Ed Engl 53:12880-4 (2014) PMID:25251934
